Ortholog: sorting nexin-20
KEGG ortholog K17931
Symbol: SNX20

[Genes in model organisms]
  Homo sapiens (human): SNX20
  Rattus norvegicus (rat): Snx20
